Source: MetaCyc pathway diagram

Processes:
1. formate + NAD+ <=> CO2 + NADH
   catalysed by: NAD-dependent formate dehydrogenase (NAD-dependent formate dehydrogenase β subunit, NAD-dependent formate dehydrogenase α subunit) (needs or is activated by W+6, FMN, an iron-sulfur cluster) (inhibited by azide); formate dehydrogenase 1 (MMP1298, MMP1297); formate dehydrogenase; Fdh (inhibited by N-ethylmaleimide, hydrogen cyanide, Ag+, azide, 5,5'-dithio-bis-2-nitrobenzoate, Hg2+); NAD-dependent formate dehydrogenase (needs or is activated by FMN) (inhibited by p-hydroxymercuribenzoate, hydrogen cyanide, NADH, azide, nitrate); NAD-dependent formate dehydrogenase (needs or is activated by Se0, W+6) (inhibited by O2, EDTA, hydrogen cyanide, hν); NAD-dependent formate dehydrogenase (NAD-linked formate dehydrogenase δ subunit, NAD-linked formate dehydrogenase β subunit, NAD-linked formate dehydrogenase α subunit, NAD-linked formate dehydrogenase γ subunit) (needs or is activated by an iron-sulfur cluster, a flavin, Mo2+) (inhibited by NADP+, chloride, azide, cyanate, nitrite); AT5G14780; NAD-dependent formate dehydrogenase (NAD-dependent formate dehydrogenase α subunit, NAD-dependent formate dehydrogenase β subunit)

The pathway described above is: formate oxidation to CO2

Identifier: PWY-1881
